ModelSEED model template for Gram-negative bacteria, version 7. Each reaction is followed by the functional roles that bring it into a model.

NADP + 2 GSH <=> NADPH + H+ + Oxidized glutathione (rxn00086; conditional)
  requires: Glutathione reductase (EC 1.8.1.7)
CoA + H+ + Oxidized glutathione <=> GSH + CoA-glutathione (rxn00824; conditional)
O2 + 2 GSH => H2O2 + Oxidized glutathione (rxn00090; conditional)
H2O + Oxidized glutathione + Pyrimidodiazepine <=> 2 GSH + 6-Pyruvoyltetrahydropterin (rxn02800; conditional)
  requires: trimethylamine dehydrogenase (EC 1.5.8.2)
NADP + Isocitrate <=> NADPH + CO2 + 2-Oxoglutarate (rxn00198; conditional)
H2O2 + 2 GSH => 2 H2O + Oxidized glutathione (rxn00205; conditional)
  requires: Glutathione peroxidase (EC 1.11.1.9) OR Glutathione peroxidase family protein
Oxidized glutathione + Protein dithiol <=> 2 GSH + Protein disulfide (rxn06527; conditional)
H2O + GSH <=> L-Glutamate + Cys-Gly (rxn00350; conditional)
  requires: Gamma-glutamyltranspeptidase (EC 2.3.2.2)
ATP + L-Glutamate + L-Cysteine => ADP + Phosphate + H+ + gamma-Glutamylcysteine (rxn00646; conditional)
  requires: Glutamate--cysteine ligase (EC 6.3.2.2) OR Glutathione biosynthesis bifunctional protein gshF (EC 6.3.2.2)(EC 6.3.2.3) OR Glutamate--cysteine ligase (EC 6.3.2.2), divergent, of Alpha- and Beta-proteobacteria type OR Glutamate--cysteine ligase archaeal (EC 6.3.2.2)
ATP + Glycine + gamma-Glutamylcysteine => ADP + Phosphate + GSH + H+ (rxn00351; conditional)
  requires: Glutathione biosynthesis bifunctional protein gshF (EC 6.3.2.2)(EC 6.3.2.3) OR Predicted alternative glutathione synthetase (EC 6.3.2.3) OR Glutathione synthetase (EC 6.3.2.3)
2 GSH + Cystine <=> Oxidized glutathione + 2 Cysteine (rxn00822; conditional)
2 GSH + H2S2O3 <=> H+ + Sulfite + Oxidized glutathione + H2S (rxn06060; conditional)
ATP + GSH + Spermine => ADP + Phosphate + H+ + Glutathionylspermine (rxn12042; conditional)
ATP + GSH + Glutathionylspermine => ADP + Phosphate + H+ + Bis(glutathionyl)spermine (rxn12043; conditional)
NADP + Bis(glutathionyl)spermine <=> NADPH + H+ + Bis(glutathionyl)spermine disulfide (rxn12046; conditional)
S-Adenosylmethioninamine + Cadaverine <=> H+ + 5-Methylthioadenosine + Aminopropylcadaverine (rxn12049; conditional)
ATP + GSH + Aminopropylcadaverine => ADP + Phosphate + H+ + Glutathionylaminopropylcadaverine (rxn12044; conditional)
ATP + GSH + Glutathionylaminopropylcadaverine => ADP + Phosphate + H+ + Homotrypanothione (rxn12045; conditional)
H2O + Homotrypanothione <=> GSH + Glutathionylaminopropylcadaverine (rxn12041; conditional)
2 H2O + ATP + 5-Oxoproline => ADP + Phosphate + L-Glutamate + H+ (rxn00186; conditional)
  requires: 5-oxoprolinase (EC 3.5.2.9) OR 5-oxoprolinase (EC 3.5.2.9), HyuB-like domain OR 5-oxoprolinase (EC 3.5.2.9), HyuA-like domain
H2O + Cys-Gly <=> Glycine + L-Cysteine (rxn00650; conditional)
  requires: Cytosol aminopeptidase PepA (EC 3.4.11.1) OR Aminopeptidase YpdF (MP-, MA-, MS-, AP-, NP- specific) OR Peptidase B (EC 3.4.11.23) OR clostridial aminopeptidase (EC 3.4.11.13) OR PepB aminopeptidase (EC 3.4.11.23) OR Aminopeptidase OR cytosol nonspecific dipeptidase (EC 3.4.13.18) OR Aminopeptidase PepA-related protein OR Aminopeptidase N
ATP + GSH + Spermidine => ADP + Phosphate + H+ + Glutathionylspermidine (rxn01403; conditional)
  requires: Glutathionylspermidine synthase (EC 6.3.1.8) / Glutathionylspermidine amidohydrolase (EC 3.5.1.78) OR Glutathionylspermidine synthase (EC 6.3.1.8)
H2O + Glutathionylspermidine <=> GSH + Spermidine (rxn01404; conditional)
  requires: Glutathionylspermidine synthase (EC 6.3.1.8) / Glutathionylspermidine amidohydrolase (EC 3.5.1.78) OR Glutathionylspermidine amidohydrolase (EC 3.5.1.78)
NADP + 2 gamma-Glutamylcysteine <=> NADPH + H+ + Bis-gamma-glutamylcystine (rxn01980; conditional)
gamma-Glutamylcysteine => L-Cysteine + 5-Oxoproline (rxn01981; conditional)
  requires: Gamma-glutamyl cyclotransferase (EC 2.3.2.4)
NADP + TSH <=> NADPH + H+ + TSST (rxn02705; conditional)
H2O + TSST + 2'-Deoxyribonucleoside diphosphate <=> TSH + Ribonucleoside diphosphate (rxn12054; conditional)
H2O + TSH <=> GSH + Glutathionylspermidine (rxn12040; conditional)
ATP + GSH + Glutathionylspermidine => ADP + Phosphate + H+ + TSH (rxn02706; conditional)
Dehydroascorbate + TSH <=> L-Ascorbate + TSST (rxn12048; gapfilling)
NADP + Homotrypanothione <=> NADPH + H+ + Homotrypanothione disulfide (rxn12047; conditional)

Name of this pathway: Glutathione metabolism